TSR1: pathway-derived functional interactions
Reactome functional interaction network. Organism: Homo sapiens.

- TSR1 is acted on by [activation, same complex, shared input] CSNK1D, CSNK1E.
- TSR1 is acted on by [activation] BUD23.
- TSR1 is acted on by [catalysis, same complex, shared input] NOB1.
- TSR1 is functionally linked, without direction, to [same complex] BYSL, FAU, LTV1, PNO1, RIOK1, RIOK2, RPP14, RPP21, RPP25, RPP30, RPP38, RPP40, RPS10, RPS11, RPS12, RPS13, RPS14, RPS15, RPS15A, RPS16, RPS17, RPS18, RPS19, RPS2, RPS20, RPS21, RPS23, RPS24, RPS25, RPS26, RPS27, RPS27A, RPS28, RPS29, RPS3, RPS3A, RPS4X, RPS4Y1, RPS5, RPS6, RPS7, RPS8, RPS9, RPSA.
- TSR1 is functionally linked, without direction, to [shared input] RIOK3.